MNXR95960: Arylsulfatase A

Reaction: D-galactosyl-N-acylsphingosine (MNXM162408) + sulfate (MNXM58) = Sulfatide galactocerebroside (MNXM163584) + H2O (WATER)
Not balanced or not checked.

The same reaction in each source database:
- BiGG ARSA_cho (Arylsulfatase A): H+ + Sulfate + D-galactosyl-N-acylsphingosine = H2O H2O + Sulfatide galactocerebroside
